# Proparacaine
KEGG compound C07383
Also called: Proxymetacaine

Properties
Formula: C16H26N2O3
Exact mass: 294.1943
Mol weight: 294.3892

Comment
Same as: D08448

Cross-references
CAS: 499-67-2
PubChem: 9587
ChEBI: 8485
NIKKAJI: J6.177H
